GPR20 (Homo sapiens): relations recorded in Comparative Toxicogenomics Database

GPR20 is affected by 17beta-estradiol [PMID 31614463]; aldehyde [PMID 25014914]; amphotericin B [PMID 20849824]; benzo[a]pyrene [PMID 27901495]; butanal [PMID 26079696]; cisplatin [PMID 20849824]; cyclophosphamide [PMID 20849824]; paracetamol [PMID 22230336]; pentanal [PMID 26079696]; propanal [PMID 26079696]; silicon dioxide [PMID 25895662]; trichostatin A [PMID 24935251]; valproic acid [PMID 25979313, 29154799].